GMP biosynthesis in Candida albicans (strain SC5314 / ATCC MYA-2876) (Yeast)

Class: Purine metabolism

Sub-pathway: GMP from XMP (L-Gln route)
Step 1 of 1: GMP synthase [glutamine-hydrolyzing], gene GUA1 (CAALFM_C109490CA), UniProt Q5APF2, EC 6.3.5.2
  XMP + L-glutamine + ATP + H2O = GMP + L-glutamate + AMP + diphosphate + 2 H(+) [RHEA:11680]
  Cofactors: Mg(2+)
  Location: Cytoplasm, cytosol
  Evidence for the pathway: by similarity
